An enzyme class
Reactions measured:
- 2 Ferricytochrome c + Ubiquinol <-> 2 Ferrocytochrome c + Ubiquinone

EC 7.1.1.8, ubiquinol---cytochrome-c reductase (SABIO-RK enzyme)
Other names: ubiquinol:ferricytochrome-c oxidoreductase; coenzyme Q-cytochrome c reductase; dihydrocoenzyme Q-cytochrome c reductase; reduced ubiquinone-cytochrome c reductase, complex III (mitochondrial electron transport); ubiquinone-cytochrome c reductase; ubiquinol-cytochrome c oxidoreductase; reduced coenzyme Q-cytochrome c reductase; ubiquinone-cytochrome c oxidoreductase; reduced ubiquinone-cytochrome c oxidoreductase; mitochondrial electron transport complex III; ubiquinol-cytochrome c-2 oxidoreductase; ubiquinone-cytochrome b-c1 oxidoreductase; ubiquinol-cytochrome c2 reductase; ubiquinol-cytochrome c1 oxidoreductase; CoQH2-cytochrome c oxidoreductase; ubihydroquinol:cytochrome c oxidoreductase; coenzyme QH2-cytochrome c reductase; QH2:cytochrome c oxidoreductase
Class: Translocases > Catalysing the translocation of hydrons > Linked to oxidoreductase reactions